Organism: Homo sapiens
Source: CellChatDB complex, pathway

Members (10):
F2R, F2RL1, KLK1, KLK14, KLK2, KLK4, KLK5, KLK6, KLK7, KLK8

Category: KLK